The Integral Membrane Protein (8 -10 TMSs) YeiB or DUF418 (YeiB) Family (TC 9.B.169)
============================================================

Transporter Classification Database family. Class 9: Incompletely Characterized Transport Systems; subclass 9.B: Putative transport proteins. Superfamily: Transmembrane Acyl Transferease (TmAT) Superfamily. 32 transport systems.

9.B.169.1.1  9 or 10 TMS protein of 402 aas of unknown function with a C-terminal DUF418 domain and a full length YeiB domain, YxaH. The expression of its gene is regulated by two repressors, LmrA and QdoR, which also regulate the lmrAB operon which encodes LmrA as well as the multidrug resistance MFS drug exporter, LmrB (TC# 2.A.1.3.61) (Hirooka and Fujita 2011). Therefore, YxaH could be an MDR pump. Both of the two repressors bind flavonoids which cause them to dissociate from the DNA, promoting induction of gene expression, also consistent with YxaH being an MDR pump.
  Example: YxaH of Bacillus subtilis
  Protein: yxaH (P42107) - Uncharacterized protein YxaH - Bacillus subtilis (strain 168) - 9 TMS - Cell membrane / Multi-pass membrane protein

9.B.169.1.2  YeiB of 385 aas and 8 - 10 TMSs with a C-terminal DUF418 domain. It is encoded within an operon: yeiB-folE where FolE is GTP cyclohydrolase I, the first enzyme in the biosynthesis of tetrahydrofolic acid (El Yacoubi et al. 2006). Therefore YeiB could be a transporter of a derivative in the folate biosynthetic pathway (see also TC# 9.B.169.1.1).
  Example: YeiB of E. coli
  Protein: yeiB (P25747) - Uncharacterized protein YeiB - Escherichia coli (strain K12) - 9 TMS - Cell membrane / Multi-pass membrane protein

9.B.169.1.3  Uncharacterized protein of 421 aas and 8 TMSs.
  Example: UP of Cellulomonas fimi
  Protein: F4H5M4 - Putative uncharacterized protein - Cellulomonas fimi (strain ATCC 484 / DSM 20113 / JCM 1341 / NBRC 15513 / NCIMB 8980 / NCTC 7547) - 8 TMS

9.B.169.1.4  Uncharacterized protein of 417 aas and 10 TMSs
  Example: UP of Sanguibacter keddieii
  Protein: D1BJZ7 - Predicted membrane protein - Sanguibacter keddieii (strain ATCC 51767 / DSM 10542 / NCFB 3025 / ST-74) - 10 TMS

9.B.169.1.5  Uncharacterized protein of 361 aas and 10 TMSs.
  Example: UP of Psychroflexus torquis
  Protein: K4ICP7 - Membrane spanning protein - Psychroflexus torquis (strain ATCC 700755 / ACAM 623) - 10 TMS

9.B.169.1.6  Uncharacterized protein of 383 aas and 9 TMSs
  Example: UP of Paenibacillus mucilaginosus
  Protein: H6NEJ2 - Uncharacterized protein - Paenibacillus mucilaginosus 3016 - 9 TMS

9.B.169.1.7  Uncharacterized protein of 468 aas and 10 TMSs.
  Example: UP of Terriglobus saanensis
  Protein: E8V4X8 - Uncharacterized protein - Terriglobus saanensis (strain ATCC BAA-1853 / DSM 23119 / SP1PR4) - 8 TMS

9.B.169.1.8  Uncharacterized protein of 432 aas and 10 TMSs
  Example: UP of Halobiforma lacisalsi
  Protein: M0L9A7 - Uncharacterized protein - Halobiforma lacisalsi AJ5 - 10 TMS

9.B.169.1.9  Uncharacterized protein of 403 aas and 10 TMSs.
  Example: UP of Nocardia brasiliensis
  Protein: K0FB79 - Uncharacterized protein - Nocardia brasiliensis ATCC 700358 - 10 TMS

9.B.169.1.10  Uncharacterized protein of 445 aas and 10 TMSs
  Example: UP of Thermobifida fusca
  Protein: Q47PP1 - Putative membrane protein - Thermobifida fusca (strain YX) - 10 TMS

9.B.169.1.11  Uncharacterized protein of 309 aas and 8 TMSs
  Example: UP of Streptosporangium roseum
  Protein: D2B262 - Uncharacterized protein - Streptosporangium roseum (strain ATCC 12428 / DSM 43021 / JCM 3005 / NI 9100) - 7 TMS

9.B.169.1.12  Uncharacterized protein of 392 aas and 10 TMSs
  Example: UP of Vibrio halioticol
  Protein: V5FN92 - Uncharacterized protein - Vibrio halioticoli NBRC 102217 - 10 TMS

9.B.169.2.1  Uncharacterized protein of 381 aas and 11 TMSs
  Example: UP of Methanosarcina acetivorans
  Protein: MA_RS11335 (Q8TNU4) - Uncharacterized protein - Methanosarcina acetivorans (strain ATCC 35395 / DSM 2834 / JCM 12185 / C2A) - 10 TMS

9.B.169.2.2  Uncharacterized protein of 245 aas and 7 TMSs
  Example: UP of Methanococcus maripaludis
  Protein: A6VIS8 - Uncharacterized protein - Methanococcus maripaludis (strain C7 / ATCC BAA-1331) - 7 TMS

9.B.169.2.3  Uncharacterized protein, putative acy transferase of 376 aas and 11 TMSs
  Example: UP of Ignavibacterium album
  Protein: I0APE8 - Acyltransferase domain protein - Ignavibacterium album (strain DSM 19864 / JCM 16511 / NBRC 101810 / Mat9-16) - 11 TMS

9.B.169.2.4  DUF1624 protein of 260 aas and 8 TMSs.
  Example: DUF1624 of Methanobacterium formicicum
  Protein: WP_004029572.1 - DUF1624 domain-containing protein - Methanobacterium formicicum - 8 TMS

9.B.169.2.5  Uncharacterized protein of 394 aas and 11 TMSs
  Example: UP of Zobellia galactanivorans
  Protein: G0L6Y4 - Conserved hypothetical membrane protein - Zobellia galactanivorans (strain DSM 12802 / CIP 106680 / NCIMB 13871 / Dsij) - 10 TMS

9.B.169.2.6  DUF1624 domain-containing protein of 389 aas and 12 TMSs in a possible 5 + 5 + 2 TMS arrangement.
  Example: DUF1624 domain protein of Moorea sp. SIO2B7
  Protein: NES82116.1 - DUF1624 domain-containing protein - Moorea sp. SIO2B7 - 12 TMS

9.B.169.3.1  DUF418 domain-containing transporter of 376 aas and 10 TMSs
  Example: UP of Enhygromyxa salina
  Protein: WP_052550289 - WP_052550289.1 DUF418 domain-containing transporter - Enhygromyxa salina - 10 TMS

9.B.169.3.2  Uncharacterized protein of 364 aas and 10 TMSs in a 5 + 5 arrangement.
  Example: UP of Sorangiineae bacterium
  Protein: OQX67272.1 - hypothetical protein B6A08_16295 - Sorangiineae bacterium NIC37A_2 - 8 TMS

9.B.169.3.3  Uncharacterized protein of 400 aas and 10 TMSs in an apparent 3 + 2 + 3 + 2 arrangement.
  Example: UP of Chloroflexi bacterium HGW-Chloroflexi-5
  Protein: PKN95885.1 - hypothetical protein CVU43_23565 - Chloroflexi bacterium HGW-Chloroflexi-5 - 10 TMS

9.B.169.3.4  DUF418 acyltransferase family protein of 375 aas and 10 TMSs.
  Example: DUF418 protein of Lokiarchaeum sp. GC14_75
  Protein: KKK44798 - KKK44798.1 Acyltransferase family protein - Lokiarchaeum sp. GC14_75 - 10 TMS

9.B.169.3.5  Uncharacterized acyltransferase family protein of 373 aas and 10 TMSs. similar to its paralogue with TC# 9.B.169.3.4. The two proteins are encoded by two adject genes on the archaeal chromosome.
  Example: UP of Lokiarchaeum sp. GC14_75
  Protein: KKK44799 - KKK44799.1 hypothetical protein Lokiarch_15300 - Lokiarchaeum sp. GC14_75 - 10 TMS

9.B.169.4.1  Heparana α-glucosaminide N-acetyltransferase, HGSNAT or MEM76. Of 663 aas and 12 TMSs in a 1 + 1 + 5 + 5 TMS arrangement. Mutations cause mucopolysaccharidosis 3C (Fan et al. 2006). This lysosomal acetyltransferase acetylates the non-reducing terminal alpha-glucosamine residue of intralysosomal heparin or heparan sulfate, converting it into a substrate for luminal alpha-N-acetyl glucosaminidase (Durand et al. 2010).
  Protein: HGSNAT (Q68CP4) - Heparan-alpha-glucosaminide N-acetyltransferase - Homo sapiens (Human) - 12 TMS - Lysosome membrane / Multi-pass membrane protein

9.B.169.4.2  Uncharacterized DUF5009 protein of 373 aas and 10 TMSs in a 5 + 5 arrangement.
  Example: UP of Bacteroides cellulosilyticus
  Protein: R6KQT0 - Uncharacterized protein - Bacteroides cellulosilyticus CAG:158 - 10 TMS

9.B.169.4.3  Uncharacterized DUF5009 protein of 442 aas and 10 TMSs in a 5 + 5 arrangement.
  Example: UP of Mobiluncus mulieris
  Protein: D0YV78 - Uncharacterized protein - Mobiluncus mulieris 28-1 - 10 TMS

9.B.169.4.4  Uncharacterized DUF3009 protein of 418 aas and 10 TMSs in a 5 + 5 arrangement.
  Example: DUF5009 protein of Singulisphaera acidiphila
  Protein: L0DRS6 - Uncharacterized protein - Singulisphaera acidiphila (strain ATCC BAA-1392 / DSM 18658 / VKM B-2454 / MOB10) - 10 TMS

9.B.169.4.5  Uncharacterized but putative heparan-alpha-glucosaminide N-acetyltransferase (annotation) of 395 aas and 10 TMSs.
  Example: UP of Pseudoalteromonas lipolytica
  Protein: Z5XM27 - Heparan-alpha-glucosaminide N-acetyltransferase - Pseudoalteromonas lipolytica SCSIO 04301 - 10 TMS

9.B.169.4.6  DUF5009 domain-containing proteinof 387 aas and 10 TMSs in a 5 + 5 arrangement.
  Example: DUF5009 of Prosthecobacter debontii
  Protein: WP_078814967.1 - DUF5009 domain-containing protein - Prosthecobacter debontii - 10 TMS

9.B.169.5.1  Uncharacteerized OpgC-domain containing protein of 425 aas and 10 TMSs.
  Example: UP of Candidatus Prometheoarchaeum syntrophicum
  Protein: WP_147665046.1 - OpgC domain-containing protein - Candidatus Prometheoarchaeum syntrophicum - 10 TMS

9.B.169.5.2  Uncharacterized protein of 463 aas and 10 TMSs
  Example: UP of Spirochaeta isovalerica
  Protein: WP_184745863.1 - hypothetical protein - Spirochaeta isovalerica - 10 TMS

9.B.169.5.3  Uncharacterized protein of 488 aas and 10 TMSs.
  Example: UP of Candidatus Heimdallarchaeota archaeon AB_125 (marine sediment
  Protein: OLS30151.1 - hypothetical protein HeimAB125_20190 - Candidatus Heimdallarchaeota archaeon AB_125 - 10 TMS